# Methicillin-resistant Staphylococcal aureus (MRSA) infection
KEGG disease H00330
Category: Bacterial infectious disease

Methicillin-resistant Staphylococcus aureus (MRSA) is one of the major multidrug-resistant bacteria which have become endemic in the hospital environment, particularly in intensive care units (ICUs). Originally limited to the hospital setting, MRSA is a growing cause of infections in the community. Community-associated MRSA (CA-MRSA) strains are genetically different from MRSA strains originating in the hospital. Its increase in the community is of concern because CA-MRSA strains appear to be highly virulent, and colonization with CA-MRSA is often undetected in hospitalized patients, which can facilitate its potential for becoming resistant to multiple antibiotics. Health care-associated MRSA (HA-MRSA) is usually associated with pneumonia, urinary tract, blood stream, and surgical wound infections. In contrast, CA-MRSA strains are overwhelmingly associated with skin and soft tissue infections.

[Pathogens]
- Staphylococcus aureus (hospital-acquired MRSA)
- Staphylococcus aureus (community-acquired MRSA)

[Drugs]
- Vancomycin hydrochloride
- Mupirocin calcium

[Disease pathway maps]
- Staphylococcus aureus infection (hsa05150)

[Classification]
- Human diseases in ICD-11 classification > 21 Symptoms, signs or clinical findings, not elsewhere classified > General symptoms, signs or clinical findings > Finding of microorganism resistant to antimicrobial drugs > MG51  Finding of gram positive bacteria resistant to antimicrobial drugs
- Genome-based classification of infectious diseases > Bacterial infections > Infections caused by Gram-positive bacteria
- Infectious diseases by law in Japan [br08406.html]

[Cross-references]
- ICD-11: MG51.00
- MeSH: D013203
- MedlinePlus: 007261

[References]
- Otto M. Basis of virulence in community-associated methicillin-resistant Staphylococcus aureus. Annu Rev Microbiol 64:143-62 (2010) doi:10.1146/annurev.micro.112408.134309
- Chavez TT and Decker CF. Health care-associated MRSA versus community-associated MRSA. Dis Mon 54:763-8 (2008) doi:10.1016/j.disamonth.2008.09.004
- Henderson DK. Managing methicillin-resistant staphylococci: a paradigm for preventing nosocomial transmission of resistant organisms. Am J Infect Control 34:S46-54: discussion S64-73 (2006) doi:10.1016/j.ajic.2006.05.228
